Phenylephrine
KEGG drug group DG00215

## Class
Cardiovascular agent
DG01703  Cardiotonic
DG01702  Phenethylamine cardiotonic
DG01456  Adrenergic receptor agonist
DG01450  alpha-Adrenergic receptor agonist
DG01448  alpha1-Adrenergic receptor agonist

## Members
D08365  Phenylephrine (INN)
D00511  Phenylephrine hydrochloride (JP18/USP)  <JP/US>
D08366  Phenylephrine tartrate
D08966  Phenylephrine bitartrate (USP)

## Comment
ATC code: C01CA06 C05AX06 R01AA04 R01AB01 R01BA03 S01FB01 S01GA05
